Organism: Homo sapiens
Category: Drug Action

Compounds and other labels in the diagram:
Sulindac

Pathway: Sulindac Drug Metabolism Action Pathway (PW144721)